ZMYND10: innate immunity interactions
Curated in InnateDB. Organism: Homo sapiens.

TSC22D4 interacts with ZMYND10 (physical association). pull down, T cell, embryonic kidney cell line, PMID 16189514; affinity chromatography technology, PMID 16189514
ZMYND10 interacts with CTCF (physical association; ZMYND10 dna). chromatin immunoprecipitation assay, fibroblast, lung cell line, PMID 20877461
ZMYND10 interacts with E2F1 (physical association; ZMYND10 dna). chromatin immunoprecipitation assay, fibroblast, embryonic fibroblast cell line, PMID 20877461